Organism: Homo sapiens

Regulation collected from pathway and interaction resources:
NFKB1 complex represses transcription of [this gene product] [ExTRI, TRRUST; PMID 16953798]
NFKB1 (Nuclear factor NF-kappa-B p105 subunit) represses transcription of [this gene product] [ExTRI, TRRUST, DoRothEA confidence D; PMID 16953798]
NFKB1+NFKB2 complex represses transcription of [this gene product] [ExTRI, TRRUST; PMID 16953798]
NFKB1+REL complex represses transcription of [this gene product] [ExTRI, TRRUST; PMID 16953798]
NFKB1+RELA complex represses transcription of [this gene product] [ExTRI, TRRUST; PMID 16953798]
NFKB1+RELB complex represses transcription of [this gene product] [ExTRI, TRRUST; PMID 16953798]
NFKB2 complex represses transcription of [this gene product] [ExTRI, TRRUST; PMID 16953798]
NFKB2+REL complex represses transcription of [this gene product] [ExTRI, TRRUST; PMID 16953798]
NFKB2+RELA complex represses transcription of [this gene product] [ExTRI, TRRUST; PMID 16953798]
NFKB2+RELB complex represses transcription of [this gene product] [ExTRI, TRRUST; PMID 16953798]
REL complex represses transcription of [this gene product] [ExTRI, TRRUST; PMID 16953798]
RELA complex represses transcription of [this gene product] [ExTRI, TRRUST; PMID 16953798]
RELA (Transcription factor p65) represses transcription of [this gene product] [ExTRI, TRRUST, DoRothEA confidence D; PMID 16953798]
RELA+RELB complex represses transcription of [this gene product] [ExTRI, TRRUST; PMID 16953798]
RELB complex represses transcription of [this gene product] [ExTRI, TRRUST; PMID 16953798]
REL+RELA complex represses transcription of [this gene product] [ExTRI, TRRUST; PMID 16953798]
REL+RELB complex represses transcription of [this gene product] [ExTRI, TRRUST; PMID 16953798]
Binding partners, no direction known: [this gene product] [BioGRID, HINT, HPRD; PMID 11223523, 12071701, 12220488, 24895213, 16189514]

Intercellular roles and location: intracellular

Target: BHMT
Identifier: Q93088
Protein name: Betaine--homocysteine S-methyltransferase 1